microRNA: hsa-miR-4656
Species: Mus musculus
Database: miRTarBase
Content: experimentally tested microRNA to target interactions; genes are those of the organism named

Weak evidence from HITS-CLIP聽, PMID 24038734 (2):
- Mill2 (MHC I like leukocyte 2)
- Hmox1 (heme oxygenase 1)
